Organism: Pseudomonas aeruginosa LESB58
EC: 2.7.1.130

Function
Transfers the gamma-phosphate of ATP to the 4'-position of a tetraacyldisaccharide 1-phosphate intermediate (termed DS-1-P) to form tetraacyldisaccharide 1,4'-bis-phosphate (lipid IVA).

Reactions catalysed
lipid A disaccharide 	 + Adenosine triphosphate => Adenosine diphosphate + Hydrogen Ion + lipid IVA

Enzyme or complex: tetraacyldisaccharide 4'-kinase (Tetraacyldisaccharide 4'-kinase, lpxK, UniProt B7V147)